MNXR181051: alcohol dehydrogenase [NAD(P)+]

Reaction: NADH + H(+) + (11R)-dihydroartemisinic aldehyde = (2Z,6E)-farnesol + NAD(+)
Mass and charge balanced.
EC numbers: 1.1.1.71 (alcohol dehydrogenase [NAD(P)(+)])

The same reaction in each source database:
- ModelSEED rxn35714 (alcohol dehydrogenase [NAD(P)+]; ALCOHOL-DEHYDROGENASE-NADP+-RXN.c.metaexp.2-CIS6-TRANS-FARNESOL_CPD-7558_NAD_NADH; alcohol dehydrogenase [NAD(P)]; alcohol:NAD(P)+ oxidoreductase; aldehyde reductase (NADPH/NADH); retinal reductase): NAD + 2-cis,6-trans-Farnesol = NADH + H+ + (11R)-dihydroartemisinic aldehyde
